Effect of elevated Na+ on cancer progression and the tumour microenvironment
Sodium homeostasis in the tumour microenvironment. Theresa K. Leslie, et al. Biochim Biophys Acta Rev Cancer. ;1872(2):188304-188304. PMC7115894, F4

Effect of elevated Na+ on cancer progression and the tumour microenvironment. Dashed arrows indicate putative mechanisms which remain to be fully characterised. A: Elevated tumour Na+ and migration/invasion. VGSCs have been correlated with activation of a proinvasive gene transcription network upregulating Wnt, MAPK and Ca2+signalling (, ). NHE1 localises to the leading edge of invading cells (); VGSC colocalisation with NHE1 within cavaeolae leads to activation of NHE1, acidification of the extracellular environment and digestion of the extracellular matrix by cathepsins and matrix metalloproteinases (, , ). Interestingly, the β subunit of VGSCs acts as an adhesion molecule that interacts with the extracellular matrix to regulate migration and invasion (). Extracellular acidification can also activate ASIC and ENaC channels (, ), leading to further increases in [Na+]i. Na+-linked Ca2+ influx via reverse-mode NCX action has been linked to cancer cell motility via Ca2+signalling-activated TGF-β signalling (). NKCC regulates cell swelling required for migratory behaviour by facilitating [Cl-]i accumulation and H2O uptake via osmosis and aquaporins (). NKCC also acts as a scaffold for cofilin within invadopodia, which facilitates cytoskeletal remodelling (). B: Elevated [Na+]e and cancer cell proliferation. The inward Na+ gradient drives the uptake of anabolic substrates such as glucose and glutamine (SGLT and SLC1A5), respectively (–); altered tumour [Na+] might regulate the uptake of these substrates. Via glycolysis/pentose phosphate pathway (PPP) and glutaminolysis, glucose and glutamine are utilised as substrates for redox homeostasis, biosynthesis, and cell proliferation (i.e. reducing equivalents, nucleotides, and fatty acids) (). SLC1A5 also regulates mTORC1, a key regulator of protein translation and cell growth (). Moreover, salt inducible kinase 3 is activated by elevated [Na+]e, promoting G1/S phase transition (), and [Cl-] accumulation due to upregulated NKCC activity can promote cell cycle progression (, , ). Elevated [Na+]e leads to DNA breaks with significant implications for oncogenic mutations/tumour suppressor silencing (), and a high osmolality and VGSC activity also activates the MAPK signalling cascade, potentially via Rac1 activation (, ). C: Elevated Na+ and osmolality drives inflammation in the tumour microenvironment. Increased [Na+]e and osmolality promote proliferative and antiapoptotic signalling in tumour associated macrophages () and by increasing the production of proinflammatory cytokines by local endothelial cells and Th-17 helper cells (). Together these factors also promote the further recruitment of proinflammatory immune cells (). These factors lead to extracellular matrix breakdown, neovascularisation and tumour remodelling, thereby promoting tumour progression and metastasis (, , , ).

Automatic matches of the figure's words to Homo sapiens gene names (unchecked): EGI, SIK3, RAC1, GLS, IL4
